Pathway figure: Schematics of the regulation of the HMOX1 expression under normal (a and b) and stress conditions (c and d) and without (a and c) or with (b and d) BRD4 knockdown
Paper: The bromodomain protein BRD4 regulates the KEAP1/NRF2-dependent oxidative stress response. M Hussong, et al. Cell Death Dis. 2014 Apr;5(4):e1195. PMC4001311, F6
Possible Homo sapiens genes, matched automatically to the figure's text: BRD4, KEAP1, CUL3, SP1, MX1
Possible Mus musculus genes, matched automatically to the figure's text: Brd4, Keap1, Cul3, Sp1, Mx1

Caption: Schematics of the regulation of the HMOX1 expression under normal (a and b) and stress conditions (c and d) and without (a and c) or with (b and d) BRD4 knockdown. Under normal conditions, BRD4 directly activates the HMOX1 promoter over SP1-binding sites. In the presence of stress, HMOX1 expression is mainly regulated over the NRF2/KEAP1 pathway where BRD4 regulates KEAP1. The table summarizes the regulation of HMOX1 under varying BRD4 concentrations
